Organism: Homo sapiens
EC: 1.15.1.1
Location: Secreted; extracellular space
General function: Involved in metal ion binding
Specific function: Protect the extracellular space from toxic effect of reactive oxygen intermediates by converting superoxide radicals into hydrogen peroxide and oxygen.
Domains: Sod_Cu (PF00080)

Associated metabolites:
Copper; Hydrogen peroxide; Fe2+; Zinc; Manganese; Oxygen; Superoxide; Hydrogen Ion

Pathways:
Degradation of Superoxides (SMP00468)

Gene Ontology:
Biological process: response to copper ion; response to hypoxia; removal of superoxide radicals
Cellular component: trans-Golgi network; extracellular matrix; extracellular space; nucleus; mitochondrion; cytosol
Function: ion binding; cation binding; metal ion binding; binding
Molecular function: heparin binding; superoxide dismutase activity; copper ion binding; zinc ion binding
Process: cellular metabolic process; metabolic process; oxygen and reactive oxygen species metabolic process; superoxide metabolic process; oxidation reduction

References:
PMID 19159218, PMID 15489334, PMID 16335952, PMID 3476950, PMID 7959763, PMID 1505778, PMID 16087389, PMID 19289127, PMID 8034674, PMID 7662997, PMID 8546689, PMID 8864862

Protein: Extracellular superoxide dismutase [Cu-Zn] (gene SOD3, UniProt P08294, HMDBP03151, locus 4p15.2); also called EC-SOD